A KEGG ortholog group

[Modules]
  Cephamycin C biosynthesis, aminoadipate + cycteine + valine => cephamycin C (M00673)

[Functional classification]
  KEGG Orthology (KO) > Brite Hierarchies > Protein families: metabolism > Polyketide biosynthesis proteins
  Polyketide biosynthesis proteins > Nonribosomal peptide tailoring proteins > Others

Name of this ortholog: cephamycin C biosynthesis protein
KEGG ortholog K18063
Symbol: cmcJ

[References]
  Alexander DC and Jensen SE. Investigation of the Streptomyces clavuligerus cephamycin C gene cluster and its regulation by the CcaR protein. J Bacteriol 180:4068-79 (1998) PMID:9696752
  Oster LM et al. Insights into cephamycin biosynthesis: the crystal structure of CmcI from Streptomyces clavuligerus. J Mol Biol 358:546-58 (2006) doi:10.1016/j.jmb.2006.02.004
